alpha,beta-methyleneadenosine 5'-diphosphate
Rattus norvegicus, Comparative Toxicogenomics Database, MeSH C523965

Interactions in context:
- alpha,beta-methyleneadenosine 5'-diphosphate inhibits the reaction [Phenylephrine results in increased expression of ADORA1 mRNA] (PMID 19966059)
- alpha,beta-methyleneadenosine 5'-diphosphate inhibits the reaction [Phenylephrine results in increased expression of ADORA1 protein] (PMID 19966059)
- alpha,beta-methyleneadenosine 5'-diphosphate inhibits the reaction [Phenylephrine results in increased expression of ADORA2A mRNA] (PMID 19966059)
- alpha,beta-methyleneadenosine 5'-diphosphate inhibits the reaction [Phenylephrine results in increased expression of ADORA2A protein] (PMID 19966059)
- alpha,beta-methyleneadenosine 5'-diphosphate inhibits the reaction [Phenylephrine results in increased expression of ADORA3 mRNA] (PMID 19966059)
- alpha,beta-methyleneadenosine 5'-diphosphate inhibits the reaction [Phenylephrine results in increased expression of ADORA3 protein] (PMID 19966059)

Effects on cell and tissue processes:
- alpha,beta-methyleneadenosine 5'-diphosphate inhibits the reaction [Cyclic AMP promotes the reaction [Potassium Chloride results in increased muscle contraction]], in Vas Deferens (PMID 39151807)
- alpha,beta-methyleneadenosine 5'-diphosphate inhibits the reaction [Potassium Chloride results in increased muscle contraction], in Vas Deferens (PMID 39151807)
- alpha,beta-methyleneadenosine 5'-diphosphate promotes the reaction [Formoterol Fumarate inhibits the reaction [Carbachol results in increased vasoconstriction]], in Trachea (PMID 37442289)
